MNXR153565: Ferrichrome reductase

Reaction: 2 deferrichrome (MNXM1107427) + 2 Fe(2+) (MNXM1370983) + riboflavin (MNXM270) = 3 H(+) (MNXM1) + 4a,5-dihydroriboflavin (MNXM727501) + 2 ferrichrome (MNXM733435)
Mass and charge balanced.

The same reaction in each source database:
- ModelSEED rxn08497 (Ferrichrome reductase; FECRMR3): 7 H+ + Reduced riboflavin + 2 Ferrichrome = Riboflavin + 2 Fe+2 + 2 Ferrichrome minus Fe(III)
